GP1BA: pathway-derived functional interactions
Reactome functional interaction network. Organism: Homo sapiens.

GP1BA acts on [catalysis] F9.
GP1BA is acted on by [catalysis] F12.
GP1BA is functionally linked, without direction, to [catalysis, inhibition, same complex, shared input] F2.
GP1BA is functionally linked, without direction, to [same complex, shared input] F11, FLNA, GP9, ITGAM, ITGB2, PIK3R1, YWHAZ.
GP1BA is functionally linked, without direction, to [same complex] GP1BB, GP5.
GP1BA is functionally linked, without direction, to [shared input] SRC.
GP1BA is inhibited by (-) [inhibition, same complex, shared input] VWF.
GP1BA is inhibited by (-) [inhibition] PROC, SERPINA5, SERPINC1, SERPIND1, SERPINE2.